NUG1 (SGD:S000000808)
Organism: Saccharomyces cerevisiae S288C
Type: Gene Ontology causal activity model

Annotated activities:
- NUG1 has GTPase activity [PMID 16803892]
- NUG1 has RNA binding [PMID 16803892]
- NUG1 has mRNA binding [PMID 23222640]
- NUG1 acts in maturation of LSU-rRNA from tricistronic rRNA transcript (SSU-rRNA, 5.8S rRNA, LSU-rRNA) [PMID 12089522]
- NUG1 acts in ribosomal large subunit export from nucleus [PMID 11583615]
Other statements:
- NUG1 (located in nucleolus) [PMID 10684247]
- NUG1 (located in nucleus) [PMID 10684247]
- NUG1 (part of preribosome, large subunit precursor) [PMID 16803892]